MNXR193702: reaction in the MetaNetX namespace

Reaction: UDP-3-acetamido-2-amino-2,3-dideoxy-alpha-D-glucuronate + glycine = UDP-3-acetamido-2-(glycyl)amino-2,3-dideoxy-alpha-D-glucuronate + H2O
Mass and charge balanced.
Compounds:
- UDP-3-acetamido-2-amino-2,3-dideoxy-alpha-D-glucuronate (MNXM1132756; metacycM:CPD-24131), C17H24N4O17P2, charge -2, SMILES CC(=O)N[C@@H]1[C@@H]([NH3+])[C@@H](OP(=O)([O-])OP(=O)([O-])OC[C@H]2O[C@@H](N3C=CC(=O)NC3=O)[C@H](O)[C@@H]2O)O[C@H](C(=O)[O-])[C@H]1O
- glycine (MNXM29; chebi:57305), C2H5NO2, charge 0, SMILES [NH3+]CC(=O)[O-]
- UDP-3-acetamido-2-(glycyl)amino-2,3-dideoxy-alpha-D-glucuronate (MNXM1132758; metacycM:CPD-24133), C19H27N5O18P2, charge -2, SMILES CC(=O)N[C@H]1[C@H](O)[C@@H](C(=O)[O-])O[C@H](OP(=O)([O-])OP(=O)([O-])OC[C@H]2O[C@@H](N3C=CC(=O)NC3=O)[C@H](O)[C@@H]2O)[C@@H]1NC(=O)C[NH3+]
- H2O (WATER; mnx:WATER), H2O, charge 0, SMILES [H]O[H]

The same reaction in each source database:
- MetaCyc RXN-22156: UDP-3-acetamido-2-amino-2,3-dideoxy-alpha-D-glucuronate + glycine => UDP-3-acetamido-2-(glycyl)amino-2,3-dideoxy-alpha-D-glucuronate + H2O
